Organism: Mus musculus
Source: PhosphoSitePlus regulatory sites

Modified sites with a known effect (2):
- S209 phosphorylation: DTATKSGsTTKNRFV | function: molecular association, regulation; protein conformation | process: carcinogenesis, induced; cell motility, induced; signaling pathway regulation; neural plasticity; translation, altered; apoptosis, inhibited; translation, induced; cell growth, altered; translation, inhibited | protein binding: eIF4G (induced); CTNNB1 (induced) | other binding: RNA (induced) | note: regulates Wnt signaling pathway | PMID 18055695; 20679199; 22544393; 24909168; 25915475; 31968247; 34032633; 35842012; 35877722; 37250335; 9878069
- T210 phosphorylation: TATKSGStTKNRFVV | function: molecular association, regulation; protein conformation | protein binding: eIF4G (induced) | PMID 9878069

Protein: Eif4e (eukaryotic translation initiation factor 4E)
Protein type: Translation; Translation initiation
UniProt: P63073
